Organism: Homo sapiens

Regulation collected from pathway and interaction resources:
- MYC (Myc proto-oncogene protein) inhibits [this gene product] [SPIKE; PMID 17093053]
- Signalling regulators without a cited paper, each acts on [this gene product]: MAPK1 [iPTMnet]
- AR (Androgen receptor) induces transcription of [this gene product] [ExTRI, HTRIdb; PMID 21244239, 20610535]
- FOXP3 (Forkhead box protein P3) induces transcription of [this gene product] [ExTRI, HTRIdb; PMID 17360565, 20554955]
- Small molecules without a cited paper, each acts on [this gene product]: 2733335 [CancerDrugsDB]
- Binding partners, no direction known: [this gene product] [HINT, IntAct; PMID 28319083, 28346405, 28346407, 28939839, 30644846, 31487175, 37969138]

Intercellular roles and location: intracellular, receptor

Target: OGA
Identifier: O60502
Protein name: Protein O-GlcNAcase